MNXR195904: R05872

Reaction: 19-Hydroxytabersonine = (-)-tabersonine
Not balanced or not checked.
Compounds:
- 19-Hydroxytabersonine (MNXM1370727; seedM:cpd08453), C21H25N2O3, charge 1, SMILES COC(=O)C1C[C@]2(C(C)O)C=CC[NH+]3CC[C@@]4(C5=CC=CC=C5N=C14)[C@@H]32
- (-)-tabersonine (MNXM728250; chebi:57893), C21H25N2O2, charge 1, SMILES CC[C@]12C=CC[NH+]3CC[C@@]4(C5=CC=CC=C5NC4=C(C(=O)OC)C1)[C@@H]32

The same reaction in each source database:
- ModelSEED rxn04103 (R05872): Tabersonine = 19-Hydroxytabersonine
